Category: papillary renal
Organism: Homo sapiens
Source: CancerGeneCensus, tumour types somatic

Members (3):
- NONO, PRCC, SFPQ